Ethanol (part 8 of 16)
Mus musculus, Comparative Toxicogenomics Database, MeSH D000431

- Ethanol affects the expression of and affects the splicing of JPH3 mRNA (PMID 30319688)
- Ethanol affects the expression of and affects the splicing of JPH4 mRNA (PMID 30319688)
- [Ethanol co-treated with 4-Nitroquinoline-1-oxide] results in increased expression of JUN mRNA (PMID 37406968)
- Ethanol affects the expression of and affects the splicing of KALRN mRNA (PMID 30319688)
- Ethanol affects the expression of and affects the splicing of KAZN mRNA (PMID 30319688)
- ferrostatin-1 inhibits the reaction [Ethanol results in decreased expression of KCNA5 mRNA] (PMID 34864093)
- ferrostatin-1 inhibits the reaction [Ethanol results in decreased expression of KCNA5 protein] (PMID 34864093)
- Ethanol affects the expression of and affects the splicing of KCNAB1 mRNA (PMID 30319688)
- ferrostatin-1 inhibits the reaction [Ethanol results in decreased expression of KCNB1 mRNA] (PMID 34864093)
- ferrostatin-1 inhibits the reaction [Ethanol results in decreased expression of KCNB1 protein] (PMID 34864093)
- ferrostatin-1 inhibits the reaction [Ethanol results in decreased expression of KCND3 mRNA] (PMID 34864093)
- [Carbon Tetrachloride co-treated with Ethanol] results in decreased expression of KCNJ16 mRNA (PMID 30517762)
- Ethanol results in increased activity of [KCNJ3 mRNA co-treated with KCNJ6 mRNA] (PMID 22164246)
- Sertraline inhibits the reaction [Ethanol results in increased activity of [KCNJ3 mRNA co-treated with KCNJ6 mRNA]] (PMID 22164246)
- [Carbon Tetrachloride co-treated with Ethanol] results in increased expression of KCNJ8 mRNA (PMID 30517762)
- [Carbon Tetrachloride co-treated with Ethanol] results in increased expression of KCNN4 mRNA (PMID 30517762)
- Ethanol affects the expression of and affects the splicing of KCTD17 mRNA (PMID 30319688)
- Ethanol affects the expression of and affects the splicing of KDM2A mRNA (PMID 30319688)
- Ethanol affects the expression of and affects the splicing of KDM5C mRNA (PMID 30319688)
- [dihydromyricetin co-treated with Ethanol] results in decreased expression of KEAP1 protein (PMID 28419832)
- Silymarin inhibits the reaction [Ethanol results in increased expression of KEAP1 mRNA] (PMID 39862944)
- Silymarin inhibits the reaction [Ethanol results in increased expression of KEAP1 protein] (PMID 39862944)
- timosaponin B-II inhibits the reaction [Ethanol results in increased expression of KEAP1 mRNA] (PMID 39862944)
- timosaponin B-II inhibits the reaction [Ethanol results in increased expression of KEAP1 protein] (PMID 39862944)
- Ethanol affects the expression of and affects the splicing of KHSRP mRNA (PMID 30319688)
- [Carbon Tetrachloride co-treated with Ethanol] results in increased expression of KIF18A mRNA (PMID 30517762)
- Ethanol affects the expression of and affects the splicing of KIF1B mRNA (PMID 30319688)
- Ethanol affects the expression of and affects the splicing of KIF3A mRNA (PMID 30319688)
- KIF3A protein affects the susceptibility to Ethanol (PMID 34492310)
- Ethanol affects the expression of and affects the splicing of KIF5A mRNA (PMID 30319688)
- Ethanol affects the expression of and affects the splicing of KIF5B mRNA (PMID 30319688)
- Ethanol affects the expression of and affects the splicing of KIF5C mRNA (PMID 30319688)
- [Carbon Tetrachloride co-treated with Ethanol] results in decreased expression of KLF15 mRNA (PMID 30517762)
- [Carbon Tetrachloride co-treated with Ethanol] results in increased expression of KLF6 mRNA (PMID 30517762)
- Ethanol affects the expression of and affects the splicing of KLHDC10 mRNA (PMID 30319688)
- Ethanol affects the expression of and affects the splicing of KLHL2 mRNA (PMID 30319688)
- Ethanol affects the expression of and affects the splicing of KLHL29 mRNA (PMID 30319688)
- Ethanol affects the expression of and affects the splicing of KLHL32 mRNA (PMID 30319688)
- cobaltiprotoporphyrin inhibits the reaction [Ethanol results in increased expression of KRT18 protein modified form] (PMID 24946281)
- dioscin inhibits the reaction [Ethanol results in increased expression of KRT18 protein] (PMID 24146112)
- sodium boranocarbonate inhibits the reaction [Ethanol results in increased expression of KRT18 protein modified form] (PMID 24946281)
- L1CAM protein modified form results in increased susceptibility to Ethanol (PMID 29109170)
- Ethanol affects the expression of and affects the splicing of LARS2 mRNA (PMID 30319688)
- [Ethanol co-treated with Carbon Tetrachloride] results in increased expression of LCN2 mRNA (PMID 28285099)
- 3-methyladenine inhibits the reaction [Ethanol results in increased secretion of LDHA protein] (PMID 37898230)
- [Zinc deficiency co-treated with Ethanol] results in decreased expression of and results in decreased secretion of LEP protein (PMID 24155903)
- [lard co-treated with Ethanol co-treated with High Fructose Corn Syrup] results in decreased expression of LEPR protein (PMID 37023972)
- m-trifluoromethyl-diphenyl diselenide inhibits the reaction [[lard co-treated with Ethanol co-treated with High Fructose Corn Syrup] results in decreased expression of LEPR protein] (PMID 37023972)
- [Zinc deficiency co-treated with Ethanol] results in increased expression of LEPR mRNA (PMID 24155903)
- [Carbon Tetrachloride co-treated with Ethanol] results in increased expression of LGALS4 mRNA (PMID 30517762)
- [Carbon Tetrachloride co-treated with Ethanol] results in increased expression of LGI3 mRNA (PMID 30517762)
- Ethanol affects the expression of and affects the splicing of LGMN mRNA (PMID 30319688)
- Ethanol affects the expression of and affects the splicing of LHX6 mRNA (PMID 30319688)
- [Carbon Tetrachloride co-treated with Ethanol] results in increased expression of LILRB4A mRNA (PMID 30517762)
- Ethanol affects the expression of and affects the splicing of LIMCH1 mRNA (PMID 30319688)
- Ethanol affects the expression of and affects the splicing of LIMK1 mRNA (PMID 30319688)
- [Carbon Tetrachloride co-treated with Ethanol] results in increased expression of LIMS1 mRNA (PMID 30517762)
- [Zinc deficiency co-treated with Ethanol] results in decreased expression of LIPC mRNA (PMID 24155903)
- gadolinium chloride inhibits the reaction [Ethanol results in increased phosphorylation of LIPE protein] (PMID 28882574)
- Rosiglitazone inhibits the reaction [Ethanol results in increased expression of LIPE mRNA] (PMID 22173916)
- Ethanol affects the expression of and affects the splicing of LMAN2L mRNA (PMID 30319688)
- [Carbon Tetrachloride co-treated with Ethanol] results in increased expression of LOX mRNA (PMID 30517762)
- [Carbon Tetrachloride co-treated with Ethanol] results in increased expression of LOXL1 mRNA (PMID 30517762)
- [Carbon Tetrachloride co-treated with Ethanol] results in increased expression of LPAR1 mRNA (PMID 30517762)
- Rosiglitazone inhibits the reaction [Ethanol affects the expression of LPIN1 mRNA] (PMID 20007851)
- Rosiglitazone inhibits the reaction [Ethanol results in increased expression of LPIN1 protein] (PMID 20007851)
- Rosiglitazone inhibits the reaction [Ethanol results in decreased expression of LPL mRNA] (PMID 22173916)
- Ethanol affects the expression of and affects the splicing of LRATD1 mRNA (PMID 30319688)
- Ethanol affects the expression of and affects the splicing of LRP1 mRNA (PMID 30319688)
- [Ethanol co-treated with Galactose] results in decreased expression of LRP1 protein (PMID 33516661)
- Ethanol promotes the reaction [lipopolysaccharide, E coli O55-B5 results in decreased expression of LRP1 protein] (PMID 33516661)
- LRP6 protein mutant form affects the susceptibility to Ethanol (PMID 30976847)
- Ethanol affects the expression of and affects the splicing of LRPAP1 mRNA (PMID 30319688)
- [Carbon Tetrachloride co-treated with Ethanol] results in decreased expression of LTB4R2 mRNA (PMID 30517762)
- [Carbon Tetrachloride co-treated with Ethanol] results in increased expression of LUM mRNA (PMID 30517762)
- [Carbon Tetrachloride co-treated with Ethanol] results in increased expression of LY6C1 mRNA (PMID 30517762)
- [Carbon Tetrachloride co-treated with Ethanol] results in increased expression of LY6C2 mRNA (PMID 30517762)
- [Ethanol co-treated with Dietary Fats co-treated with 5-aminoisoquinolinone] results in decreased expression of LY6G mRNA (PMID 27984176)
- [Ethanol co-treated with Dietary Fats co-treated with N-(oxo-5,6-dihydrophenanthridin-2-yl)-N,N-dimethylacetamide hydrochloride] results in decreased expression of LY6G mRNA (PMID 27984176)
- [Ethanol co-treated with Dietary Fats co-treated with olaparib] results in decreased expression of LY6G mRNA (PMID 27984176)
- [Carbon Tetrachloride co-treated with Ethanol] results in increased expression of LY86 mRNA (PMID 30517762)
- Ethanol affects the expression of and affects the splicing of LYPD6 mRNA (PMID 30319688)
- [Carbon Tetrachloride co-treated with Ethanol] results in increased expression of LYZ2 mRNA (PMID 30517762)
- Ethanol affects the expression of and affects the splicing of LZTR1 mRNA (PMID 30319688)
- Ethanol affects the expression of and affects the splicing of MAGED1 mRNA (PMID 30319688)
- Ethanol affects the expression of and affects the splicing of MAL2 mRNA (PMID 30319688)
- Ethanol affects the expression of and affects the splicing of MAOA mRNA (PMID 30319688)
- Ethanol affects the expression of and affects the splicing of MAP1A mRNA (PMID 30319688)
- Ethanol results in increased localization of [MAP1LC3A protein binds to RIPK1 protein] (PMID 37898230)
- Ethanol results in increased localization of [MAP1LC3A protein binds to RIPK3 protein] (PMID 37898230)
- Thymol inhibits the reaction [Ethanol results in increased expression of MAP1LC3A protein] (PMID 36535314)
- 3-methyladenine inhibits the reaction [Ethanol results in increased lipidation of MAP1LC3B protein] (PMID 36708882)
- Dactinomycin inhibits the reaction [Ethanol results in increased expression of MAP1LC3B protein] (PMID 24095927)
- Ethanol affects the expression of and affects the splicing of MAP1LC3B mRNA (PMID 30319688)
- [Ethanol co-treated with Chloroquine] results in increased lipidation of MAP1LC3B protein (PMID 24492484)
- Fomepizole inhibits the reaction [Ethanol results in increased lipidation of MAP1LC3B protein] (PMID 24492484)
- NR1H4 gene mutant form inhibits the reaction [Ethanol results in increased expression of MAP1LC3B mRNA] (PMID 25460735)
- pterostilbene inhibits the reaction [Ethanol results in decreased expression of MAP1LC3B protein] (PMID 34405320)
- Resveratrol promotes the reaction [Ethanol results in increased expression of MAP1LC3B mRNA] (PMID 24095927)
- SESN2 protein promotes the reaction [pterostilbene inhibits the reaction [Ethanol results in decreased expression of MAP1LC3B protein]] (PMID 34405320)
- Sirolimus promotes the reaction [Ethanol results in increased lipidation of MAP1LC3B protein] (PMID 36708882)
- Ethanol affects the expression of and affects the splicing of MAP2 mRNA (PMID 30319688)
- TLR4 gene mutant form inhibits the reaction [Ethanol results in decreased expression of MAP2 protein] (PMID 23500890)
- [Bicuculline co-treated with Ethanol] results in increased expression of MAP3K5 protein (PMID 29044621)
- gamma-Aminobutyric Acid inhibits the reaction [Ethanol results in increased expression of MAP3K5 protein] (PMID 29044621)
- Muscimol inhibits the reaction [Ethanol results in increased expression of MAP3K5 protein] (PMID 29044621)
- Ethanol affects the expression of and affects the splicing of MAP4 mRNA (PMID 30319688)
- [Carbon Tetrachloride co-treated with Ethanol] results in increased expression of MAP4K4 mRNA (PMID 30517762)
- Ethanol affects the expression of and affects the splicing of MAP4K4 mRNA (PMID 30319688)
- Ethanol affects the expression of and affects the splicing of MAP7 mRNA (PMID 30319688)
- 1-(quinoxalin-6-ylcarbonyl)piperidine inhibits the reaction [Ethanol results in decreased expression of MAPK1 protein] (PMID 35181401)
- Chlormethiazole inhibits the reaction [Ethanol results in decreased phosphorylation of MAPK1 protein] (PMID 24892905)
- dioscin inhibits the reaction [Ethanol results in increased phosphorylation of MAPK1 protein] (PMID 24146112)
- Ethanol results in decreased phosphorylation of and results in decreased activity of MAPK1 protein (PMID 10993886, 18358832)
- Fomepizole inhibits the reaction [Ethanol results in decreased phosphorylation of MAPK1 protein] (PMID 18317950)
- Phosphatidic Acids inhibits the reaction [Ethanol results in decreased phosphorylation of and results in decreased activity of MAPK1 protein] (PMID 18358832)
- Roscovitine inhibits the reaction [Ethanol results in decreased phosphorylation of MAPK1 protein] (PMID 30143782)
- [Carbon Tetrachloride co-treated with Ethanol] results in increased expression of MAPK13 mRNA (PMID 30517762)
- MAPK14 protein promotes the reaction [Ethanol results in increased expression of and results in increased phosphorylation of TP53 protein] (PMID 27270636)
- MAPK14 protein results in increased susceptibility to Ethanol (PMID 27270636)
- 1-(quinoxalin-6-ylcarbonyl)piperidine inhibits the reaction [Ethanol results in decreased expression of MAPK3 protein] (PMID 35181401)
- Chlormethiazole inhibits the reaction [Ethanol results in decreased phosphorylation of MAPK3 protein] (PMID 24892905)
- dioscin inhibits the reaction [Ethanol results in increased phosphorylation of MAPK3 protein] (PMID 24146112)
- Ethanol results in decreased phosphorylation of and results in decreased activity of MAPK3 protein (PMID 10993886, 18358832)
- Fomepizole inhibits the reaction [Ethanol results in decreased phosphorylation of MAPK3 protein] (PMID 18317950)
- Phosphatidic Acids inhibits the reaction [Ethanol results in decreased phosphorylation of and results in decreased activity of MAPK3 protein] (PMID 18358832)
- Roscovitine inhibits the reaction [Ethanol results in decreased phosphorylation of MAPK3 protein] (PMID 30143782)
- [Bicuculline co-treated with Ethanol] results in increased expression of MAPK8 protein (PMID 29044621)
- gamma-Aminobutyric Acid inhibits the reaction [Ethanol results in increased expression of MAPK8 protein] (PMID 29044621)
- Muscimol inhibits the reaction [Ethanol results in increased expression of MAPK8 protein] (PMID 29044621)
- Ethanol affects the expression of and affects the splicing of MAPK8IP2 mRNA (PMID 30319688)
- Ethanol affects the expression of and affects the splicing of MAPK8IP3 mRNA (PMID 30319688)
- SB 203580 inhibits the reaction [Ethanol results in increased phosphorylation of MAPKAPK2 protein] (PMID 27270636)
- Ethanol affects the expression of and affects the splicing of MAPRE2 mRNA (PMID 30319688)
- Ethanol affects the expression of and affects the splicing of MAPT mRNA (PMID 30319688)
- Roscovitine inhibits the reaction [Ethanol results in increased phosphorylation of MAPT protein] (PMID 30143782)
- Ethanol affects the expression of and affects the splicing of MARCHF6 mRNA (PMID 30319688)
- Ethanol affects the expression of and affects the splicing of MARK2 mRNA (PMID 30319688)
- Ethanol affects the expression of and affects the splicing of MAST1 mRNA (PMID 30319688)
- Ethanol affects the expression of and affects the splicing of MAST3 mRNA (PMID 30319688)
- benzyloxycarbonylleucyl-leucyl-leucine aldehyde inhibits the reaction [Ethanol results in increased degradation of MBD2 protein] (PMID 23395981)
- benzyloxycarbonylleucyl-leucyl-leucine aldehyde inhibits the reaction [Ethanol results in increased degradation of MBD3 protein] (PMID 23395981)
- Ethanol affects the expression of and affects the splicing of MBP mRNA (PMID 30319688)
- [Ethanol co-treated with Iron] results in increased expression of MCOLN1 mRNA (PMID 24569067)
- [Ethanol co-treated with Iron] results in increased expression of MCOLN1 protein (PMID 24569067)
- Quercetin inhibits the reaction [[Ethanol co-treated with Iron] results in increased expression of MCOLN1 mRNA] (PMID 24569067)
- Quercetin inhibits the reaction [[Ethanol co-treated with Iron] results in increased expression of MCOLN1 protein] (PMID 24569067)
- Quercetin inhibits the reaction [Ethanol results in increased expression of MCOLN1 mRNA] (PMID 24569067)
- Quercetin inhibits the reaction [Ethanol results in increased expression of MCOLN1 protein] (PMID 24569067)
- benzyloxycarbonylleucyl-leucyl-leucine aldehyde inhibits the reaction [Ethanol results in increased degradation of MECP2 protein] (PMID 23395981)
- Ethanol affects the expression of and affects the splicing of MEF2C mRNA (PMID 30319688)
- Ethanol affects the expression of and affects the splicing of MEF2D mRNA (PMID 30319688)
- Ethanol affects the expression of and affects the splicing of MEIS2 mRNA (PMID 30319688)
- [Carbon Tetrachloride co-treated with Ethanol] results in increased expression of MFGE8 mRNA (PMID 30517762)
- NR1H4 gene mutant form inhibits the reaction [Ethanol results in increased degradation of MFN1 protein] (PMID 25460735)
- NR1H4 gene mutant form inhibits the reaction [Ethanol results in increased degradation of MFN2 protein] (PMID 25460735)
- [Ethanol co-treated with lipopolysaccharide, E coli O55-B5] results in decreased expression of MFSD2A protein (PMID 33516661)
- Ethanol affects the expression of and affects the splicing of MFSD4A mRNA (PMID 30319688)
- Ethanol affects the expression of and affects the splicing of MGAT5B mRNA (PMID 30319688)
- Ethanol affects the expression of and affects the splicing of MIB2 mRNA (PMID 30319688)
- Ethanol affects the expression of and affects the splicing of MIDN mRNA (PMID 30319688)
- Ethanol affects the expression of and affects the splicing of MINK1 mRNA (PMID 30319688)
- Folic Acid inhibits the reaction [Ethanol results in increased expression of MIR10A mRNA] (PMID 19091803)
- Carbon Tetrachloride promotes the reaction [Ethanol results in increased expression of MIR1247 mRNA] (PMID 28285099)
- Ethanol inhibits the reaction [Carbon Tetrachloride results in decreased expression of MIR1247 mRNA] (PMID 28285099)
- Carbon Tetrachloride inhibits the reaction [Ethanol results in decreased expression of MIR145A mRNA] (PMID 28285099)
- Ethanol promotes the reaction [Carbon Tetrachloride results in increased expression of MIR206 mRNA] (PMID 28285099)
- MIR34A mRNA affects the reaction [Ethanol results in decreased expression of SNAI1 mRNA] (PMID 35038560)
- MIR34A mRNA affects the reaction [Ethanol results in decreased expression of VIM protein] (PMID 35038560)
- MIR497 mRNA inhibits the reaction [Ethanol results in increased expression of YY1 protein] (PMID 28095641)
- Ethanol promotes the reaction [4-Nitroquinoline-1-oxide results in increased expression of MKI67 protein] (PMID 37406968)
- Ethanol affects the expression of and affects the splicing of MKL1 mRNA (PMID 30319688)
- Ethanol affects the expression of and affects the splicing of MLC1 mRNA (PMID 30319688)
- 3-methyladenine inhibits the reaction [Ethanol results in increased expression of and results in increased phosphorylation of MLKL protein] (PMID 37898230)
- Ethanol results in increased expression of and results in increased phosphorylation of MLKL protein (PMID 37898230)
- Ethanol affects the expression of and affects the splicing of MLLT6 mRNA (PMID 30319688)
- pirinixic acid inhibits the reaction [Ethanol results in increased expression of MLXIPL mRNA] (PMID 18620774)
- Cannabidiol inhibits the reaction [Ethanol results in increased expression of MLYCD mRNA] (PMID 28935932)
- 3-(4-methylphenylsulfonyl)-2-propenenitrile inhibits the reaction [Ethanol results in increased expression of MMP12 mRNA] (PMID 23978445)
- Acetylcysteine inhibits the reaction [Ethanol results in increased expression of MMP12 mRNA] (PMID 23978445)
- diphenyleneiodonium inhibits the reaction [Ethanol results in increased expression of MMP12 mRNA] (PMID 23978445)
- [Ethanol co-treated with Carbon Tetrachloride co-treated with 4-O-methylhonokiol] results in increased expression of MMP13 mRNA (PMID 28689299)
- [Carbon Tetrachloride co-treated with Ethanol] results in increased expression of MMP14 mRNA (PMID 30517762)
- [Palmitic Acid co-treated with Ethanol] results in increased expression of MMP1B mRNA (PMID 37271273)
- [Ethanol co-treated with Carbon Tetrachloride co-treated with 4-O-methylhonokiol] results in increased expression of MMP2 mRNA (PMID 28689299)
- [Ethanol co-treated with Thioacetamide] results in increased expression of MMP2 mRNA (PMID 21863215)
- [Thioacetamide co-treated with Ethanol] results in increased expression of MMP2 protein (PMID 16780996)
- [Carbon Tetrachloride co-treated with Ethanol] results in increased expression of MMP24 mRNA (PMID 30517762)
- [Ethanol co-treated with Carbon Tetrachloride co-treated with 4-O-methylhonokiol] results in increased expression of MMP3 mRNA (PMID 28689299)
- [Ethanol co-treated with Thioacetamide] results in increased expression of MMP3 mRNA (PMID 21863215)
- [Carbon Tetrachloride co-treated with Ethanol] results in increased expression of MMP7 mRNA (PMID 30517762)
- Ethanol affects the expression of and affects the splicing of MN1 mRNA (PMID 30319688)
- Ethanol affects the expression of and affects the splicing of MOB4 mRNA (PMID 30319688)
- Ethanol affects the expression of and affects the splicing of MOBP mRNA (PMID 30319688)
- Ethanol affects the expression of and affects the splicing of MON1B mRNA (PMID 30319688)
- Ethanol affects the expression of and affects the splicing of MORF4L1 mRNA (PMID 30319688)
- Ethanol affects the expression of and affects the splicing of MORF4L2 mRNA (PMID 30319688)
- 1,3,5,6-tetrahydroxyxanthone inhibits the reaction [Ethanol results in increased activity of MPO protein] (PMID 27545833)
- 5-aminoisoquinolinone inhibits the reaction [Ethanol results in increased expression of MPO mRNA] (PMID 27984176)
- baicalein inhibits the reaction [[Ethanol co-treated with Hydrochloric Acid] results in increased activity of MPO protein] (PMID 27780710)
- boldine inhibits the reaction [[Ethanol co-treated with Hydrochloric Acid] results in increased activity of MPO protein] (PMID 32531310)
- Carbenoxolone inhibits the reaction [[Ethanol co-treated with Hydrochloric Acid] results in increased activity of MPO protein] (PMID 32531310)
- Carbenoxolone inhibits the reaction [[Ethanol co-treated with Hydrochloric Acid] results in increased expression of MPO protein] (PMID 32006539)
- chelerythrine inhibits the reaction [Ethanol results in increased activity of MPO protein] (PMID 24300194)
- [Ethanol co-treated with Dietary Fats co-treated with 5-aminoisoquinolinone] results in decreased expression of MPO protein (PMID 27984176)
- [Ethanol co-treated with Dietary Fats co-treated with N-(oxo-5,6-dihydrophenanthridin-2-yl)-N,N-dimethylacetamide hydrochloride] results in decreased expression of MPO protein (PMID 27984176)
- [Ethanol co-treated with Dietary Fats co-treated with olaparib] results in decreased expression of MPO protein (PMID 27984176)
- [Ethanol co-treated with Hydrochloric Acid] results in increased activity of MPO protein (PMID 25478868, 27780710, 32531310)
- [Ethanol co-treated with Hydrochloric Acid] results in increased expression of MPO protein (PMID 32006539)
- [Ethanol co-treated with Lipopolysaccharides co-treated with Acetylcysteine] results in increased activity of MPO protein (PMID 37860953)
- [Ethanol co-treated with Lipopolysaccharides co-treated with Silymarin] results in increased activity of MPO protein (PMID 37860953)
- [Ethanol co-treated with Lipopolysaccharides] results in increased activity of MPO protein (PMID 37860953)
- [lupeol binds to stearic acid] inhibits the reaction [[Ethanol co-treated with Hydrochloric Acid] results in increased expression of MPO protein] (PMID 32006539)
- N-(oxo-5,6-dihydrophenanthridin-2-yl)-N,N-dimethylacetamide hydrochloride inhibits the reaction [Ethanol results in increased expression of MPO mRNA] (PMID 27984176)
- Omeprazole inhibits the reaction [[Ethanol co-treated with Hydrochloric Acid] results in increased activity of MPO protein] (PMID 27780710)
- PARP1 protein affects the reaction [Ethanol results in increased expression of MPO mRNA] (PMID 27984176)
- Thalidomide inhibits the reaction [[Ethanol co-treated with Hydrochloric Acid] results in increased activity of MPO protein] (PMID 25478868)
- Ethanol affects the expression of and affects the splicing of MPP2 mRNA (PMID 30319688)
- Ethanol affects the expression of and affects the splicing of MPRIP mRNA (PMID 30319688)
- [Carbon Tetrachloride co-treated with Ethanol] results in increased expression of MRC2 mRNA (PMID 30517762)
- Ethanol affects the expression of and affects the splicing of MRTFB mRNA (PMID 30319688)
- [Carbon Tetrachloride co-treated with Ethanol] results in increased expression of MSR1 mRNA (PMID 30517762)
- [Ethanol co-treated with Zinc Sulfate] results in increased expression of MT1 protein (PMID 15920153)
- Ethanol affects the expression of and affects the splicing of MTMR6 mRNA (PMID 30319688)
- PRKAA2 protein affects the reaction [Ethanol results in decreased phosphorylation of MTOR protein] (PMID 23448468)
- Berberine inhibits the reaction [Ethanol results in decreased expression of MTTP protein] (PMID 25455889)
- [Ethanol co-treated with Zinc] results in increased expression of MTTP mRNA (PMID 19637192)
- [Zinc deficiency co-treated with Ethanol] affects the expression of MTTP mRNA (PMID 24155903)
- [Carbon Tetrachloride co-treated with Ethanol] results in decreased expression of MUG1 mRNA (PMID 30517762)
- Ethanol affects the expression of and affects the splicing of MYCN mRNA (PMID 30319688)
- Fructose promotes the reaction [Ethanol results in increased expression of MYD88 mRNA] (PMID 26858005)
- Ethanol affects the expression of and affects the splicing of MYH10 mRNA (PMID 30319688)
- Ethanol affects the expression of and affects the splicing of MYO10 mRNA (PMID 30319688)
- Ethanol affects the expression of and affects the splicing of MYO18A mRNA (PMID 30319688)
- Ethanol affects the expression of and affects the splicing of MYO5A mRNA (PMID 30319688)
- Ethanol affects the expression of and affects the splicing of MYO5B mRNA (PMID 30319688)
- Ethanol affects the expression of and affects the splicing of MYRF mRNA (PMID 30319688)
- Acetylcysteine inhibits the reaction [[Ethanol co-treated with Lipopolysaccharides] results in increased activity of NAGLU protein] (PMID 37860953)
- [Ethanol co-treated with Lipopolysaccharides co-treated with Silymarin] results in increased activity of NAGLU protein (PMID 37860953)
- [Ethanol co-treated with Lipopolysaccharides] results in increased activity of NAGLU protein (PMID 37860953)
- Ethanol affects the expression of and affects the splicing of NAPB mRNA (PMID 30319688)
- Ethanol affects the expression of and affects the splicing of NCAM1 mRNA (PMID 30319688)
- Ethanol affects the expression of and affects the splicing of NCDN mRNA (PMID 30319688)
- 5-aminoisoquinolinone inhibits the reaction [Ethanol results in increased expression of NCF1 mRNA] (PMID 27984176)
- [Carbon Tetrachloride co-treated with Ethanol] results in increased expression of NCF1 mRNA (PMID 30517762)
- N-(oxo-5,6-dihydrophenanthridin-2-yl)-N,N-dimethylacetamide hydrochloride inhibits the reaction [Ethanol results in increased expression of NCF1 mRNA] (PMID 27984176)
- PARP1 protein affects the reaction [Ethanol results in increased expression of NCF1 mRNA] (PMID 27984176)
- [Zinc deficiency co-treated with Ethanol] results in increased expression of NCF1 protein (PMID 24155903)
- Cannabidiol inhibits the reaction [Ethanol results in increased expression of NCF2 mRNA] (PMID 28935932)
- Ethanol affects the expression of and affects the splicing of NCL mRNA (PMID 30319688)
- Ethanol affects the expression of and affects the splicing of NCOR2 mRNA (PMID 30319688)
- Ethanol affects the expression of and affects the splicing of NCS1 mRNA (PMID 30319688)
- [Carbon Tetrachloride co-treated with Ethanol] results in increased expression of NDRG1 mRNA (PMID 30517762)
- [Ethanol results in increased phosphorylation of and results in increased activity of SGK1 protein] which results in increased phosphorylation of NDRG1 protein (PMID 23991167)
- Ethanol affects the expression of and affects the splicing of NDRG3 mRNA (PMID 30319688)
- Ethanol affects the expression of and affects the splicing of NDRG4 mRNA (PMID 30319688)
- Ethanol affects the expression of and affects the splicing of NDUFA13 mRNA (PMID 30319688)
- Ethanol affects the expression of and affects the splicing of NEGR1 mRNA (PMID 30319688)
- Ethanol affects the expression of and affects the splicing of NEK7 mRNA (PMID 30319688)
- Ethanol affects the expression of and affects the splicing of NELL2 mRNA (PMID 30319688)
- [Carbon Tetrachloride co-treated with Ethanol] results in increased expression of NEURL3 mRNA (PMID 30517762)
- Ethanol affects the expression of and affects the splicing of NFASC mRNA (PMID 30319688)
- [sodium arsenite co-treated with Ethanol] results in increased expression of NFATC3 protein (PMID 26220687)
- NFATC4 protein affects the reaction [Ethanol results in decreased expression of PPARG protein] (PMID 34192554)
- NFATC4 protein affects the reaction [Ethanol results in increased expression of TNF protein] (PMID 34192554)
- 2-(2-amino-3-methoxyphenyl)-4H-1-benzopyran-4-one inhibits the reaction [[Plant Extracts co-treated with Ethanol] results in increased expression of and affects the localization of NFE2L2 protein] (PMID 25449124)
